Reaction: Oligosaccharides (MNXM727758) + 6-deoxy-hexose (MNXM733618) + a-fucose-sulfate (MNXM97691) = Fucoidans (MNXM731839) + H2O (WATER)
Not balanced or not checked.
Compounds:
- Oligosaccharides (MNXM727758; seedM:cpd27724)
- 6-deoxy-hexose (MNXM733618; chebi:231571), C6H12O5, charge 0, SMILES CC1OC(O)C(O)C(O)C1O
- a-fucose-sulfate (MNXM97691; seedM:cpd28365)
- Fucoidans (MNXM731839; seedM:cpd27093)
- H2O (WATER; mnx:WATER), H2O, charge 0, SMILES [H]O[H]

The same reaction in each source database:
- ModelSEED: H2O + Fucoidans = Fucoses + Oligosaccharides + a-fucose-sulfate

Names: poly[(1->2)-alpha-L-fucoside-4-sulfate] glycanohydrolase; 3.2.1.44-RXN.c; alpha-L-fucosidase; fucoidanase; poly(1,2-alpha-L-fucoside-4-sulfate) glycanohydrolase
EC numbers: 3.2.1.44 (Transferred entry: 3.2.1.211 and 3.2.1.212)
Source identifiers: ModelSEED rxn17964
MetaNetX MNXR174359
